MNXR194899: reaction in the MetaNetX namespace

Reaction: maltoheptaose (MNXM1092276) + MdxE (MNXM1137264) = MdxE-ligand complex (MNXM1137263)
Not balanced or not checked.
Compounds:
- maltoheptaose (MNXM1092276; chebi:62010), C42H72O36, charge 0, SMILES O=C[C@H](O)[C@@H](O)[C@H](O[C@H]1O[C@H](CO)[C@@H](O[C@H]2O[C@H](CO)[C@@H](O[C@H]3O[C@H](CO)[C@@H](O[C@H]4O[C@H](CO)[C@@H](O[C@H]5O[C@H](CO)[C@@H](O[C@H]6O[C@H](CO)[C@@H](O)[C@H](O)[C@H]6O)[C@H](O)[C@H]5O)[C@H](O)[C@H]4O)[C@H](O)[C@H]3O)[C@H](O)[C@H]2O)[C@H](O)[C@H]1O)[C@H](O)CO
- MdxE (MNXM1137264; sabiorkM:31586)
- MdxE-ligand complex (MNXM1137263; sabiorkM:31585)

The same reaction in each source database:
- SABIO-RK 15457: Maltoheptaose + MdxE = MdxE-ligand complex
